S-adenosyl-L-methionine:(S)-reticuline 7-O-methyltransferase
KEGG reaction R08787

## Equation
(S)-Reticuline + S-Adenosyl-L-methionine <=> Laudanine + S-Adenosyl-L-homocysteine

## Compounds
  S-Adenosyl-L-methionine (C00019, C15H22N6O5S)
  S-Adenosyl-L-homocysteine (C00021, C14H20N6O5S)
  (S)-Reticuline (C02105, C19H23NO4)
  Laudanine (C17592, C20H25NO4)

## Substrate-product pairs
  S-Adenosyl-L-methionine / S-Adenosyl-L-homocysteine (RC00003)
  (S)-Reticuline / Laudanine (RC00392)

## Pathways
  Isoquinoline alkaloid biosynthesis (map00950)
  Biosynthesis of secondary metabolites (map01110)

## Enzymes
  (R,S)-reticuline 7-O-methyltransferase (EC 2.1.1.291)

## Orthologs
  (R,S)-reticuline 7-O-methyltransferase (PSOMT1, K13390)

## Cross-references
  RHEA: 10447
